STAB2: pathway-derived functional interactions
Reactome functional interaction network. Organism: Homo sapiens.

- STAB2 is functionally linked, without direction, to [same complex, shared input] APOB, CHP1, HYAL2, SLC9A1.